1-deoxy-D-xylulose 5-phosphate biosynthesis in Chlamydia trachomatis serovar L2 (strain ATCC VR-902B / DSM 19102 / 434/Bu)

Class: Metabolic intermediate biosynthesis

Sub-pathway: 1-deoxy-D-xylulose 5-phosphate from D-glyceraldehyde 3-phosphate and pyruvate
Step 1 of 1: 1-deoxy-D-xylulose-5-phosphate synthase, gene dxs (CTL0585), UniProt B0B7P9, EC 2.2.1.7
  D-glyceraldehyde 3-phosphate + pyruvate + H(+) = 1-deoxy-D-xylulose 5-phosphate + CO2 [RHEA:12605]
  Cofactors: Mg(2+), thiamine diphosphate
  Evidence for the pathway: by sequence model
